MNXR183576: cis-abscisic alcohol monooxygenase

Reaction: 2-cis-(+)-abscisate (MNXM725931) + 2 Flavin (MNXM729101) + 3 H2O (WATER) = 2 Reduced flavin (MNXM728242) + 2 O2 (MNXM735438) + abscisic alcohol (MNXM739535)
Not balanced or not checked.
Compounds:
- 2-cis-(+)-abscisate (MNXM725931; chebi:37569), C15H19O4, charge -1, SMILES CC1=CC(=O)CC(C)(C)[C@@]1(O)/C=C/C(C)=C\C(=O)[O-]
- Flavin (MNXM729101; seedM:cpd11630), C12H9N4O2*, charge 0, SMILES [*]N1C2=CC(C)=C(C)C=C2N=C2C(=O)NC(=O)N=C21
- H2O (WATER; mnx:WATER), H2O, charge 0, SMILES [H]O[H]
- Reduced flavin (MNXM728242; seedM:cpd21035), C12H11N4O2*, charge 0, SMILES [*]N1C2=CC(C)=C(C)C=C2NC2C(=O)NC(=O)N=C21
- O2 (MNXM735438; chebi:15379), O2, charge 0, SMILES O=O
- abscisic alcohol (MNXM739535; chebi:22145), C15H22O3, charge 0, SMILES CC1=CC(=O)CC(C)(C)[C@@]1(O)/C=C/C(C)=C\CO

The same reaction in each source database:
- ModelSEED rxn40620 (cis-abscisic alcohol monooxygenase): 2 O2 + Abscisic alcohol + 2 Reduced flavin = 3 H2O + 3 H+ + (-)-ABA + 2 Flavin
